Reaction: H2O + p-Nitrophenyl (16-methyl sulfone ester) hexadecanoate <-> p-Nitrophenol + 16-Methylsulfonyloxyhexadecanoic acid (SABIO-RK)

Thermobifida fusca: cutinase (EC 3.1.1.74), cut_1 (G8GER6). Source: Production optimization and characterization of recombinant cutinases from Thermobifida fusca sp. NRRL B-8184 (PMID 23604968).
  - p-Nitrophenyl (16-methyl sulfone ester) hexadecanoate + H2O => 16-Methylsulfonyloxyhexadecanoic acid + p-Nitrophenol
Thermobifida fusca: cutinase (EC 3.1.1.74), cut2 (Q6A0I4). Source: Production optimization and characterization of recombinant cutinases from Thermobifida fusca sp. NRRL B-8184 (PMID 23604968).
  - p-Nitrophenyl (16-methyl sulfone ester) hexadecanoate + H2O => 16-Methylsulfonyloxyhexadecanoic acid + p-Nitrophenol